Rosiglitazone
Macaca mulatta, Comparative Toxicogenomics Database, MeSH D000077154

Interactions in context:
- [CGA protein co-treated with FSHB protein co-treated with Rosiglitazone] results in increased expression of ABCG1 mRNA (PMID 20926582)
- 2-chloro-5-nitrobenzanilide inhibits the reaction [[CGA protein co-treated with FSHB protein co-treated with Rosiglitazone] results in increased expression of NR1H3 mRNA] (PMID 20926582)
- [CGA protein co-treated with FSHB protein co-treated with Rosiglitazone] results in increased expression of NR1H3 mRNA (PMID 20926582)
- Rosiglitazone inhibits the reaction [[CGA protein co-treated with FSHB protein] results in increased expression of SCARB1 mRNA] (PMID 20926582)
- Rosiglitazone inhibits the reaction [[CGA protein co-treated with FSHB protein] results in increased expression of STAR mRNA] (PMID 20926582)
